# SO4705 regulon

Organism: Shewanella sp MR-4
Source: RegPrecise 3
Regulator type: Transcription factor
Regulation mode: repressor
Size: 2 genes in 2 operons
Method: comparative genomics reconstruction; positions are relative to the first gene's start codon

Regulated operons:
- SO4705. Site: TTGTAGTCTAGTCTTTTTTTGGCTACAA at -65 (score 7). Genes: SO4705 (Shewmr4_3851): transcriptional regulator, XRE family.
- SO4706. Site: TTGTAGCCAAAAAAAGACTAGACTACAA at -172 (score 7). Genes: SO4706 (Shewmr4_3852): Malate synthase-related protein.

Regulator family: XRE
Regulator locus tag: Shewmr4_3851
Regulog: SO4705 - Shewanellaceae
